EC 2.3.1.193: tRNAMet cytidine acetyltransferase (BRENDA)
Synonyms: tmcA, ypfI
BRENDA pathways: oxidative phosphorylation
KEGG pathways: Biosynthesis of secondary metabolites; Purine metabolism
MetaCyc pathways: ATP biosynthesis

Protein in Escherichia coli: studied in [Ikeuchi 2008]
Natural substrates and products in Escherichia coli: [elongator tRNAMet]-cytidine34 + ATP + acetyl-CoA -> [elongator tRNAMet]-N4-acetylcytidine34 + ADP + phosphate + coenzyme A (tRNAMet cytidine acetyltransferase acetylates the wobble base C34 of the elongation-specific tRNAMet. TmcA specifically recognizes the anticodon stem of tRNAMet, thus distinguishing between tRNAMet and tRNAIle2, which is structurally similar and has the same anticodon loop) [Ikeuchi 2008]
Substrates and products in Escherichia coli: [elongator tRNAMet]-cytidine34 + ATP + acetyl-CoA -> [elongator tRNAMet]-N4-acetylcytidine34 + ADP + phosphate + coenzyme A (ATP/GTP hydrolysis by TmcA is stimulated in the presence of acetyl-CoA and tRNAMet. TmcA hydrolyses ATP or GTP between the beta- and gamma-phosphates, as shown by the detection of labelled ADP (or GDP). A mutation study reveals that Escherichia coli TmcA strictly discriminates elongator tRNAMet from the structurally similar tRNAIle by mainly recognizing the C27G43 pair in the anticodon stem) [Ikeuchi 2008]; [elongator tRNAMet]-cytidine34 + GTP + acetyl-CoA -> [elongator tRNAMet]-N4-acetylcytidine34 + GDP + phosphate + coenzyme A [Ikeuchi 2008]
KM in Escherichia coli: kinetic parameters for ATP-hydrolysis or GTP-hydrolysis [Ikeuchi 2008]
kcat in Escherichia coli: kinetic parameters for ATP-hydrolysis or GTP-hydrolysis [Ikeuchi 2008]
kcat/KM in Escherichia coli: kinetic parameters for ATP-hydrolysis or GTP-hydrolysis [Ikeuchi 2008]
Function in Escherichia coli: malfunction (a tmcA deletion strain does not show a growth defect. Thus, this modification does not appear to be required for faithful translation in an otherwise wild-type strain. A tmcA/dusC double deletion strain has a severe cold-sensitive growth defect) [Ikeuchi 2008]
Cloning in Escherichia coli: hexahistidine-tagged YpfI [Ikeuchi 2008]
Names used in Escherichia coli: tmcA [Ikeuchi 2008]; ypfI [Ikeuchi 2008]

References:
[Ikeuchi 2008] Ikeuchi, Y.; Kitahara, K.; Suzuki, T. The RNA acetyltransferase driven by ATP hydrolysis synthesizes N4-acetylcytidine of tRNA anticodon (2008), EMBO J., 27, 2194-2203.